FTH1: innate immunity interactions
Curated in InnateDB. Organism: Homo sapiens.

- FTH1 interacts with CXCR4 (physical association). anti tag coimmunoprecipitation, epithelial cell, embryonic kidney cell line, PMID 17056593
- FTH1 physically interacts with TSC1 (physical interaction). two hybrid, PMID 17355907